EC 4.1.3.43: 4-hydroxy-2-oxohexanoate aldolase

Class: Lyases (EC 4.-.-.-) > Carbon-carbon lyases (EC 4.1.-.-) > Oxo-acid-lyases (EC 4.1.3.-)
Reaction catalysed:
- (S)-4-hydroxy-2-oxohexanoate = propanal + pyruvate
Rhea reactions: (S)-4-hydroxy-2-oxohexanoate = propanal + pyruvate (RHEA:36003)
Comments:
- The enzyme from the bacteria Burkholderia xenovorans and Thermus thermophilus also perform the reaction of EC 4.1.3.39.
- The enzymes form a bifunctional complex with EC 1.2.1.89 with a tight channel connecting the two subunits.
- Formerly EC 4.1.3.n1.
Cofactors recorded on its proteins: Mn(2+) (8), Co(2+) (3), Ni(2+) (2), Cd(2+) (1)
Pathways recorded on its proteins:
- Xenobiotic degradation; polychlorinated biphenyl degradation (1)

Swiss-Prot proteins (8 in 8 organisms):
- Mycobacterium bovis (strain ATCC BAA-935 / AF2122/97): hsaF (Q7TW97)
- Mycobacterium bovis (strain BCG / Pasteur 1173P2): hsaF (A1KPL9)
- Mycobacterium bovis (strain BCG / Tokyo 172 / ATCC 35737 / TMC 1019): hsaF (C1AHZ2)
- Mycobacterium tuberculosis (strain ATCC 25177 / H37Ra): hsaF (A5U8K8)
- Mycobacterium tuberculosis (strain ATCC 25618 / H37Rv): hsaF (P9WMK5)
- Mycobacterium tuberculosis (strain CDC 1551 / Oshkosh): hsaF (P9WMK4)
- Paraburkholderia xenovorans (strain LB400): bphI (P51015)
- Thermus thermophilus (strain ATCC 27634 / DSM 579 / HB8): TTHB246 (Q53WI0)
